alcohol dehydrogenase
KEGG ortholog K19955
Symbol: adh2
EC: 1.1.1.-

## Genes in model organisms
Bacillus subtilis subsp. subtilis 168: yugK, yugJ
